Receptor: Itga2
Organism: Rattus norvegicus

Ligands in cell-cell communication lists:
- Cdh1 (Cadherin-1): listed by ConnectomeDB2025; inferred from the human pair; PMID 12392763
- Chad (Chondroadherin): listed by ConnectomeDB2025; inferred from the human pair; PMID 9281592
- Col11a1 (Collagen alpha-1(XI) chain): listed by ConnectomeDB2025; inferred from the human pair; PMID 36233024
- Col11a2: listed by ConnectomeDB2025; inferred from the human pair; PMID 36233024
- Col1a1 (Collagen alpha-1(I) chain): listed by ConnectomeDB2025; inferred from the human pair; PMID 16043429, 33026975, 7688313
- Col1a2 (Collagen alpha-2(I) chain): listed by ConnectomeDB2025; inferred from the human pair; PMID 16043429, 33026975
- Col2a1 (Collagen alpha-1(II) chain): listed by ConnectomeDB2025; inferred from the human pair; PMID 10713152, 16043429, 7520045, 7688313
- Col3a1 (Collagen alpha-1(III) chain): listed by ConnectomeDB2025; inferred from the human pair; PMID 14970208, 16043429, 33026975
- Col4a1: listed by ConnectomeDB2025; inferred from the human pair; PMID 10381815, 33026975
- Col4a2: listed by ConnectomeDB2025; inferred from the human pair; PMID 10381815, 12123670
- Col4a3: listed by ConnectomeDB2025; inferred from the human pair; PMID 10381815, 12123670
- Col4a4: listed by ConnectomeDB2025; inferred from the human pair; PMID 10381815, 12123670
- Col4a5: listed by ConnectomeDB2025; inferred from the human pair; PMID 10381815
- Col4a6: listed by ConnectomeDB2025; inferred from the human pair; PMID 10381815, 12123670
- Col5a1 (Collagen alpha-1(V) chain): listed by ConnectomeDB2025; inferred from the human pair; PMID 14970208
- Col8a1: listed by ConnectomeDB2025; PMID 10666376
- Fn1 (Fibronectin): listed by ConnectomeDB2025; inferred from the human pair; PMID 7688313
- Hspg2: listed by ConnectomeDB2025; inferred from the human pair; PMID 15240572, 24509440
- Lama1: listed by ConnectomeDB2025; inferred from the human pair; PMID 9688542
- Lama2: listed by ConnectomeDB2025; inferred from the human pair; PMID 9361014
- Mmp1 (Interstitial collagenase (Fragment)): listed by ConnectomeDB2025; inferred from the human pair; PMID 11359774
- Tnc: listed by ConnectomeDB2025; inferred from the human pair; PMID 9219848